Fur - Sphingomonadales
Sphingomonadales, RegPrecise 3

Biological process: Iron homeostasis
Effector: Iron ion, (Fe2+)
Regulator family: FUR
Regulator type: Transcription factor
Regulation mode: repressor (activator)
Genomes: Erythrobacter sp. NAP1 (26 genes); Zymomonas mobilis subsp. mobilis ZM4 (14 genes); Novosphingobium aromaticivorans DSM 12444 (6 genes); Erythrobacter litoralis HTCC2594 (11 genes); Sphingopyxis alaskensis RB2256 (17 genes); Sphingomonas wittichii RW1 (32 genes); Sphingobium japonicum UT26S (45 genes)
Most common sites: TTTGAGAACAATTCTCAAT, TATGAGAATAGTTTTCAAT, ATTGCAAATCATTCGCAAG, ATTGCGAAGCGCTTGCAAT, ACTGCAAATCGCTCGCAAA, ATTGCGAACAGGTCGCAAT

Regulated gene orthologs, most conserved first:
- bfr (Bacterioferritin): 6 of 7 genomes (NAP1_00240, ZMO1410, ELI_01075, Sala_0588, Swit_3139, SJA_C1-23940)
- feoA (Ferrous iron transport protein A): 6 of 7 genomes (ZMO1540, Saro_2850, ELI_00185, Sala_2986, Swit_2450, SJA_C1-02970)
- feoB (Ferrous iron transport protein B): 6 of 7 genomes (ZMO1541, Saro_2849, ELI_00190, Sala_2987, Swit_2451, SJA_C1-02980)
- omp1 (TonB-dependent siderophore receptor): 5 of 7 genomes (NAP1_15908, ZMO1822, Saro_3280, ELI_00385, Sala_2091)
- hemA (5-aminolevulinate synthase (EC 2.3.1.37)): 5 of 7 genomes (NAP1_03945, ELI_04785, Sala_1206, Swit_3823, SJA_C1-17200)
- bfd (Bacterioferritin-associated ferredoxin): 5 of 7 genomes (NAP1_00235, ZMO2019, ELI_01070, Swit_3138, SJA_C1-23930)
- fpr (Ferredoxin-NADP reductase): 4 of 7 genomes (NAP1_09247, ZMO1753, Sala_1032, SJA_C1-10850)
- mdh (Malate dehydrogenase (EC 1.1.1.37)): 4 of 7 genomes (NAP1_07210, ELI_07980, Sala_2230, SJA_C1-24340)
- sufS (Cysteine desulfurase (EC 2.8.1.7)): 3 of 7 genomes (NAP1_01445, Sala_0794, SJA_C1-33940)
- iscR (Iron-sulfur cluster regulator IscR): 3 of 7 genomes (NAP1_13233, Sala_0675, SJA_C1-34000)
- sufB (Iron-sulfur cluster assembly protein SufB): 3 of 7 genomes (NAP1_13238, Sala_0674, SJA_C1-33990)
- sufC (Iron-sulfur cluster assembly ATPase protein SufC): 3 of 7 genomes (NAP1_13253, Sala_0671, SJA_C1-33960)
- fdx (Ferredoxin, 2Fe-2S): 2 of 7 genomes (NAP1_01450, Sala_0795)
- sufD (Iron-sulfur cluster assembly protein SufD): 2 of 7 genomes (NAP1_13263, SJA_C1-33950)
- sufA (Iron binding protein SufA for iron-sulfur cluster assembly): 2 of 7 genomes (NAP1_13278, SJA_C1-33920)
- COG3182 (PepSY-associated TM helix domain protein): 2 of 7 genomes (ZMO1628, SJA_C1-03770)
- omp2 (TonB-dependent siderophore receptor): 2 of 7 genomes (Sala_0947, Swit_3560)
- tonB (Ferric siderophore transport system, periplasmic binding protein TonB): 2 of 7 genomes (Swit_4047, SJA_C1-10330)
- piuC (Iron-uptake factor PiuC): 2 of 7 genomes (Swit_4046, SJA_C1-10340)
- nuoA (NADH ubiquinone oxidoreductase chain A (EC 1.6.5.3)): 2 of 7 genomes (Swit_2982, SJA_C1-13210)
- nuoB (NADH-ubiquinone oxidoreductase chain B (EC 1.6.5.3)): 2 of 7 genomes (Swit_2983, SJA_C1-13220)
- nuoC (NADH-ubiquinone oxidoreductase chain C (EC 1.6.5.3)): 2 of 7 genomes (Swit_2984, SJA_C1-13230)
- nuoD (NADH-ubiquinone oxidoreductase chain D (EC 1.6.5.3)): 2 of 7 genomes (Swit_2985, SJA_C1-13240)
- nuoE (NADH-ubiquinone oxidoreductase chain E (EC 1.6.5.3)): 2 of 7 genomes (Swit_2986, SJA_C1-13260)
- nuoF (NADH-ubiquinone oxidoreductase chain F (EC 1.6.5.3)): 2 of 7 genomes (Swit_2988, SJA_C1-13270)
- nuoG (NADH-ubiquinone oxidoreductase chain G (EC 1.6.5.3)): 2 of 7 genomes (Swit_2991, SJA_C1-13290)
- nuoH (NADH-ubiquinone oxidoreductase chain H (EC 1.6.5.3)): 2 of 7 genomes (Swit_2992, SJA_C1-13300)
- nuoI (NADH-ubiquinone oxidoreductase chain I (EC 1.6.5.3)): 2 of 7 genomes (Swit_2993, SJA_C1-13310)
- nuoJ (NADH-ubiquinone oxidoreductase chain J (EC 1.6.5.3)): 2 of 7 genomes (Swit_2994, SJA_C1-13320)
- nuoK (NADH-ubiquinone oxidoreductase chain K (EC 1.6.5.3)): 2 of 7 genomes (Swit_2995, SJA_C1-13330)
- nuoL (NADH-ubiquinone oxidoreductase chain L (EC 1.6.5.3)): 2 of 7 genomes (Swit_2996, SJA_C1-13340)
- nuoM (NADH-ubiquinone oxidoreductase chain M (EC 1.6.5.3)): 2 of 7 genomes (Swit_2997, SJA_C1-13350)
- nuoN (NADH-ubiquinone oxidoreductase chain N (EC 1.6.5.3)): 2 of 7 genomes (Swit_2998, SJA_C1-13360)
- omp4 (TonB-dependent siderophore receptor): 2 of 7 genomes (Swit_3225, SJA_C1-10320)
- PF03929 (PepSY-associated TM helix domain protein): 2 of 7 genomes (Swit_0430, SJA_C1-09170)
- COG3656 (Periplasmic-like protein): 2 of 7 genomes (Swit_0429, SJA_C1-09160)
- apbE (ApbE family lipoprotein): 2 of 7 genomes (Swit_0427, SJA_C1-09140)
- tonB2 (Ferric siderophore transport system, periplasmic binding protein TonB): 1 of 7 genomes (NAP1_01425)
- sufS2 (Cysteine desulfurase (EC 2.8.1.7)): 1 of 7 genomes (NAP1_01435)
- dps (DNA-binding ferritin-like protein (oxidative damage protectant)): 1 of 7 genomes (NAP1_10333)
- omp9 (TonB-dependent siderophore receptor): 1 of 7 genomes (NAP1_15918)
- adhA (Alcohol dehydrogenase (EC 1.1.1.1)): 1 of 7 genomes (ZMO1236)
- omp5 (TonB-dependent siderophore receptor): 1 of 7 genomes (ZMO1568)
- omp12 (TonB-dependent siderophore receptor): 1 of 7 genomes (ZMO1631)
- omp11 (TonB-dependent siderophore receptor): 1 of 7 genomes (ZMO0795)
- pbuA (Ferric-pseudobactin M114 receptor pbuA precursor): 1 of 7 genomes (ZMO0188)
- omp8 (TonB-dependent siderophore receptor): 1 of 7 genomes (Saro_1823)
- omp10 (TonB-dependent siderophore receptor): 1 of 7 genomes (ELI_04405)
- omp3 (TonB-dependent siderophore receptor): 1 of 7 genomes (Swit_3561)
- omp6 (TonB-dependent siderophore receptor): 1 of 7 genomes (SJA_C1-03790)
